An overview of cellular glucose metabolism
Eight Kinetically Stable but Thermodynamically Activated Molecules that Power Cell Metabolism. Christopher T. Walsh, et al. Chem Rev. ;118(4):1460-1494. PMC5831524, Figure 3

An overview of cellular glucose metabolism. The coupled pathways of glycolysis, TCA cycle, and electron transport down the membrane respiratory chain summarize removal of 24 electrons from each glucose molecule and ~30 ATP molecules accumulated for each four electron reduction of O2. A second major flux of glucose carbons is via the pentose phosphate pathway, yielding 2 equivalents of NADPH used for fatty acid biosynthesis and to make D-ribose-5-P for nucleic acid biosynthesis. The diagram also notes that complete oxidation of the predominant C16 fatty acyl-CoA, palmityl-CoA to 8 molecules of acetyl-CoA that are run through the TCA cycle and respiratory chain yields ~108 ATPs, emphasizing that saturated fatty acyl chains are energy storage molecules.
